EC 3.4.21.106: hepsin (BRENDA) (part 3 of 3)
Reaction: cleavage after basic amino-acid residues, with Arg strongly preferred to Lys

Purification:
- anti EE-antibody-protein G Sepharose column chromatography; Homo sapiens [Koschubs 2012]
- by gel filtration, 14880fold; Rattus norvegicus [Kunii 2006]
- by Ni-affinity chromatography; Homo sapiens [Kirchhofer 2005]
- gel filtration; Homo sapiens [Li 2005]
- homogeneity; Rattus norvegicus [Zhukov 1997]
- Ni-IDA.Sepharose column chromatography and Q-Sepharose column chromatography; Homo sapiens [Raevskaya 2010]
- using HisTrap FF columns; Homo sapiens [Beliveau 2009]

Application:
- biotechnology (the aim of this study is to establish a cell line that directly secrets rFVIIa into cell culture medium: Factor VII and hepsin cDNAs are isolated from HepG2 cell line and cloned into pcDNA3-1 vector. The constructs are co-trasfected to CHO cell line. A cell line that permanently expresses recombinant factor VII (rFVII) and hepsin is established. FVIIa protein is secreted to medium of CHO cells co-transfected with pcNDA3-1-FVII and pcNDA3-1-hepsin. A three- to fourfold decrease in clotting time is observed when human FVII-depleted plasma is used in combination with human thromboplastin in the presence of rFVII, confirming the biological activity of rFVII. A cell line is established expressing FVIIa using genetic engineering methods); Homo sapiens [Halabian 2009]
- medicine (alpha-methylacyl-CoA racemase and hepsin are unable to diagnose prostate cancer with better true positive and false negative rates than prostate-specific antigen. There are no correlations between alpha-methylacyl-CoA racemase levels, hepsin levels, tumor stage of benign prostate hyperplasia and prostate cancer, and Gleason score); Homo sapiens [Sroka 2015]
- medicine (association of five of eleven single nucleotide polymorphisms on the hepsin gene HPN with susceptibility to prostate cancer among men of European descent. Association of one of the single nucleotide polymorphisms with Gleason score, which suggests a role of HPN in tumor aggressiveness); Homo sapiens [Pal 2006]
- medicine (direct cleavage of Laminin-332 may be one mechanism by which hepsin promotes prostate tumor progression and metastasis, possibly by up-regulating prostate cancer cell motility); Homo sapiens [Tripathi 2008]
- medicine (expression of the non-transmembrane isoform in vivo does not exert any apparent inhibitory effect on cell growth); Homo sapiens [Li 2005]
- medicine (hepsin has a potential therapeutic effect that inhibits through upregulation of p53-dependent apoptosis and caspase-3, -6, and -7 activations. Hepsin may be useful in ovarian cancer treatment); Homo sapiens [Nakamura 2006]
- medicine (hepsin is a potent activator of pro-hepatocyte growth factor, thus contributing to tumor progression); Homo sapiens [Kirchhofer 2005]
- medicine (hepsin is not necessary for embryonic development of mice and postnatal survival and is dispensable for normal hemostasis and liver function); Mus musculus [Wu 2007]
- medicine (hepsin is one of the most upregulated genes in prostate cancer. Upregulation appears to correlate with disease progression. Role of hepsin is more important in cancer cell migration/invasion than cell proliferation. Hepsin mRNA expression appears to be lower in hormone-refractory prostate cancer compared to clinically localized prostate cancer. Single nucleotide polymorphisms are associated with prostate cancer susceptibility. In contrast, prostate cancer cell lines stably transfected with a hepsin expressing plasmid grow slower and are less invasive in culture. Similarly, stable transfection of hepsin cDNA in ovarian cancer cell lines promotes apoptosis and inhibits tumor cell growth); Homo sapiens [Wu 2007]
- medicine (hepsin is significantly decreased in pT2 or greater tumor samples, while expression does not differ between the normal and cancerous tissue of pT1 tumors, survival in patients bearing tumors with hepsin expression below the 10th percentile expression of hepsin in noncancerous tissue is poorer than that in patients with tumors with expression above that cutoff, the level of hepsin is found to be a significant predictor of death from renal cell carcinoma); Homo sapiens [Roemer 2004]
- medicine (hepsin protein expression may be an important indication for high risk of endometrial cancer); Homo sapiens [Matsuo 2008]
- medicine (hepsin significantly inhibits cell growth in the monolayer, anchorage-independent cell growth in soft agar in vitro, and tumorigenicity in vivo in ovarian cancer cell lines, through up-regulation of p53-dependent apoptosis and caspase-3, -6, and -7 activations); Homo sapiens [Nakamura 2006]
- medicine (human hepsin interacts directly with X protein of human hepatitis B virus both in vitro and in vivo, their interaction appears to play a role in both promoting cell proliferation and blocking apoptosis in human liver tumor cell and normal liver cell lines, promotes expression of viral protein HBeAg in Hep-G2.2.1.5 cells, thus stimulating viral replication); Homo sapiens [Zhang 2005]
- medicine (overexpression of hepsin in a mouse model of nonmetastasizing prostate cancer has no impact on cell proliferation, but causes disorganization of the basement membrane and promotes primary prostate cancer progression and metastasis to liver, lung and bones); Mus musculus [Klezovitch 2004]
- medicine germline genetic variation of HPN does not seem to contribute to risk of prostate cancer or prognosis; Homo sapiens [Holt 2010]

Names used:
- hepsin; Homo sapiens [Beliveau 2009, Miao 2008, Nakamura 2008, Tripathi 2008, Halabian 2009]
- S01.224 (Merops ID); Rattus norvegicus [Zhukov 1997]
- TMPRSS1; Homo sapiens [Chen 2010]
- transmembrane serine protease 1; Homo sapiens [Zhang 2005]
- type II transmembrane serine protease; Homo sapiens, Rattus norvegicus, Mus musculus [Nakamura 2006, Kunii 2006, Wu 2007, Nakama 2010]

References:
[Zhukov 1997] Zhukov, A.; Hellman, U.; Ingelman-Sundberg, M. Purification and characterization of hepsin from rat liver microsomes (1997), Biochim. Biophys. Acta, 1337, 85-95.
[Zhang 2005] Zhang, J.L.; Zhao, W.G.; Wu, K.L.; Wang, K.; Zhang, X.; Gu, C.F.; Li, Y.; Zhu, Y.; Wu, J.G. Human hepatitis B virus X protein promotes cell proliferation and inhibits cell apoptosis through interacting with a serine protease hepsin (2005), Arch. Virol., 150, 721-741.
[Li 2005] Li, Y.; Yu, Z.; Zhao, X.; Shen, S. Identification and characterization of hepsin/-TM, a non-transmembrane hepsin isoform (2005), Biochim. Biophys. Acta, 1681, 157-165.
[Klezovitch 2004] Klezovitch, O.; Chevillet, J.; Mirosevich, J.; Roberts, R.L.; Matusik, R.J.; Vasioukhin, V. Hepsin promotes prostate cancer progression and metastasis (2004), Cancer Cell, 6, 185-195.
[Kirchhofer 2005] Kirchhofer, D.; Peek, M.; Lipari, M.T.; Billeci, K.; Fan, B.; Moran, P. Hepsin activates pro-hepatocyte growth factor and is inhibited by hepatocyte growth factor activator inhibitor-1B (HAI-1B) and HAI-2 (2005), FEBS Lett., 579, 1945-1950.
[Nakamura 2006] Nakamura, K.; Nasu, Y.; Hongo, A.; Matsuo, T.; Kodama, J.; Ebara, S.; Nagai, A.; Abrzua, F.; Kumon, H.; Hiramatsu, Y. Hepsin shows inhibitory effects through apoptotic pathway on ovarian cancer cell lines (2006), Int. J. Oncol., 28, 393-398.
[Roemer 2004] Roemer, A.; Schwettmann, L.; Jung, M.; Stephan, C.; Roigas, J.; Kristiansen, G.; Loening, S.A.; Lichtinghagen, R.; Jung, K. The membrane proteases adams and hepsin are differentially expressed in renal cell carcinoma. Are they potential tumor markers? (2004), J. Urol., 172, 2162-2166.
[Matsuo 2008] Matsuo, T.; Nakamura, K.; Takamoto, N.; Kodama, J.; Hongo, A.; Abrzua, F.; Nasu, Y.; Kumon, H.; Hiramatsu, Y. Expression of the serine protease hepsin and clinical outcome of human endometrial cancer (2008), Anticancer Res., 28, 159-164.
[Kunii 2006] Kunii, D.; Shimoji, M.; Nakama, S.; Ikebe, M.; Hachiman, T.; Sato, I.; Tamaki, A.; Yamazaki, K.; Aniya, Y. Purification of liver serine protease which activates microsomal glutathione S-transferase: possible involvement of hepsin (2006), Biol. Pharm. Bull., 29, 868-874.
[Wu 2007] Wu, Q.; Parry, G. Hepsin and prostate cancer (2007), Front. Biosci., 12, 5052-5059.
[Pal 2006] Pal, P.; Xi, H.; Kaushal, R.; Sun, G.; Jin, C.H.; Jin, L.; Suarez, B.K.; Catalona, W.J.; Deka, R. Variants in the HEPSIN gene are associated with prostate cancer in men of European origin (2006), Hum. Genet., 120, 187-192.
[Beliveau 2009] Beliveau, F.; Desilets, A.; Leduc, R. Probing the substrate specificities of matriptase, matriptase-2, hepsin and DESC1 with internally quenched fluorescent peptides (2009), FEBS J., 276, 2213-2226.
[Miao 2008] Miao, J.; Mu, D.; Ergel, B.; Singavarapu, R.; Duan, Z.; Powers, S.; Oliva, E.; Orsulic, S. Hepsin colocalizes with desmosomes and induces progression of ovarian cancer in a mouse model (2008), Int. J. Cancer, 123, 2041-2047.
[Nakamura 2008] Nakamura, K.; Takamoto, N.; Abarzua, F.; Hongo, A.; Kodama, J.; Nasu, Y.; Kumon, H.; Hiramatsu, Y. Hepsin inhibits the cell growth of endometrial cancer (2008), Int. J. Mol. Med., 22, 389-397.
[Tripathi 2008] Tripathi, M.; Nandana, S.; Yamashita, H.; Ganesan, R.; Kirchhofer, D.; Quaranta, V. Laminin-332 is a substrate for hepsin, a protease associated with prostate cancer progression (2008), J. Biol. Chem., 283, 30576-30584.
[Halabian 2009] Halabian, R.; Roudkenar, M.H.; Esmaeili, N.S.; Masroori, N.; Roushandeh, A.M.; Najafabadi, A.J. Establishment of a cell line expressing recombinant factor VII and its subsequent conversion to active form FVIIa through hepsin by genetic engineering method (2009), Vox Sang., 96, 309-315.
[Nakama 2010] Nakama, S.; Oshiro, N.; Aniya, Y. Activation of rat liver microsomal glutathione transferase by hepsin (2010), Biol. Pharm. Bull., 33, 561-567.
[Chen 2010] Chen, M.; Chen, L.M.; Lin, C.Y.; Chai, K.X. Hepsin activates prostasin and cleaves the extracellular domain of the epidermal growth factor receptor (2010), Mol. Cell. Biochem., 337, 259-266.
[Holt 2010] Holt, S.K.; Kwon, E.M.; Lin, D.W.; Ostrander, E.A.; Stanford, J.L. Association of hepsin gene variants with prostate cancer risk and prognosis (2010), Prostate, 70, 1012-1019.
[Koschubs 2012] Koschubs, T.; Dengl, S.; Duerr, H.; Kaluza, K.; Georges, G.; Hartl, C.; Jennewein, S.; Lanzendoerfer, M.; Auer, J.; Stern, A.; Huang, K.S.; Packman, K.; Gubler, U.; Kostrewa, D.; Ries, S.; Hansen, S.; Kohnert, U.; Cramer, P.; Mundigl, O. Allosteric antibody inhibition of human Hepsin protease (2012), Biochem. J., 442, 483-494.
[Raevskaya 2010] Raevskaya, A.A.; Kuznetsova, E.M.; Savvateeva, M.V.; Severin, S.E. Isolation, purification, and study of properties of recombinant hepsin from Escherichia coli (2010), Biochemistry, 75, 866-872.
[Sroka 2015] Sroka, W.D.; Adamowski, M.; Slupski, P.; Siodmiak, J.; Jarzemski, P.; Odrowaz-Sypniewska, G.; Marszall, M.P. Alpha-methylacyl-CoA racemase and hepsin as urinary prostate cancer markers (2015), Int. J. Biol. Markers, 30, e401-e406 .